Structures of plasmids used for HMG gene overexpression
Increased Carotenoid Production by the Food Yeast Candida utilis through Metabolic Engineering of the Isoprenoid Pathway. Hiroshi Shimada, et al. Appl Environ Microbiol. 1998 Jul;64(7):2676-2680. PMC106443, F2

Structures of plasmids used for HMG gene overexpression. Plasmids pGhrH and pChGRH have the full-length HMG gene and the truncated HMG gene, respectively. GAP-P, promoter of the gene encoding glyceraldehyde-3-phosphate dehydrogenase; GAP-T, terminator of the gene encoding glyceraldehyde-3-phosphate dehydrogenase; HYGr, HYG phosphotransferase gene.
